Biotransformation rule bt0154: 5-unsubstituted-1,2,3-Trihydroxybenzenoid -> 1,3,5-Trihydroxybenzenoid (EAWAG-BBD)

Aerobic Likelihood: Unlikely
EAWAG-BBD Reaction(s):
- Pyrogallol (Oc1cccc(O)c1O) + 1,2,3,5-Tetrahydroxybenzene => Phloroglucinol (Oc1cc(O)cc(O)c1) + 1,2,3,5-Tetrahydroxybenzene; catalysed by pyrogallol hydroxyltransferase (EC 1.97.1.2); reference: Krumholz LR, Bryant MP. J Bacteriol (1988) 170(6): 2472-9.
Enzymes whose known reactions match this rule in silico (enviLink): pyrogallol hydroxyltransferase (EC 1.97.1.2).